A drug

## Properties
  Formula: C20H24N2
  Exact mass: 292.1939
  Mol weight: 292.42

## Efficacy
  Antiallergic, H1 receptor antagonist, Muscarinic acetylcholine receptor antagonist

## Targets
  HRH1
  CHRM2

## Pathways of the targets
  Calcium signaling pathway (hsa04020)
  Neuroactive ligand-receptor interaction (hsa04080)

## Interactions
  Drug interaction

## Class
  Anti-allergic agent
  DG01557  Histamine receptor antagonist
  DG01482  Histamine receptor H1 antagonist

The drug described above: Dimetindene (INN)
KEGG drug D07853
Also called: Dimethindene

## Classification
  Anatomical Therapeutic Chemical (ATC) classification > D DERMATOLOGICALS > D04 ANTIPRURITICS, INCL. ANTIHISTAMINES, ANESTHETICS, ETC. > D04A ANTIPRURITICS, INCL. ANTIHISTAMINES, ANESTHETICS, ETC. > D04AA Antihistamines for topical use > D04AA13 Dimetindene
  Anatomical Therapeutic Chemical (ATC) classification > R RESPIRATORY SYSTEM > R06 ANTIHISTAMINES FOR SYSTEMIC USE > R06A ANTIHISTAMINES FOR SYSTEMIC USE > R06AB Substituted alkylamines > R06AB03 Dimetindene
  Drug groups > Anti-allergic agent > DG01557  Histamine receptor antagonist > DG01482  Histamine receptor H1 antagonist > DG00386  Dimetindene
  Target-based classification of drugs > G Protein-coupled receptors > Rhodopsin family > Acetylcholine (muscarinic) > CHRM2
  Target-based classification of drugs > G Protein-coupled receptors > Rhodopsin family > Histamine > HRH1

## Comment
  ATC code: D04AA13 R06AB03
  Chemical structure group: DG00386

## Cross-references
  CAS: 5636-83-9
  PubChem: 96024549
  LigandBox: D07853
  NIKKAJI: J8.041A
